(R)-pantothenate biosynthesis in Staphylococcus aureus (strain JH1)

Class: Cofactor biosynthesis

Sub-pathway: (R)-pantoate from 3-methyl-2-oxobutanoate
Step 1 of 2: 3-methyl-2-oxobutanoate hydroxymethyltransferase, gene panB (SaurJH1_2675), UniProt A6U4X9, EC 2.1.2.11
  (6R)-5,10-methylene-5,6,7,8-tetrahydrofolate + 3-methyl-2-oxobutanoate + H2O = 2-dehydropantoate + (6S)-5,6,7,8-tetrahydrofolate [RHEA:11824]
  Cofactors: Mg(2+)
  Location: Cytoplasm
  Function: Catalyzes the reversible reaction in which hydroxymethyl group from 5,10-methylenetetrahydrofolate is transferred onto alpha-ketoisovalerate to form ketopantoate.
  Evidence for the pathway: by sequence model

Sub-pathway: beta-alanine from L-aspartate
Step 1 of 1: Aspartate 1-decarboxylase, gene panD (SaurJH1_2673), UniProt A6U4X7, EC 4.1.1.11
  L-aspartate + H(+) = beta-alanine + CO2 [RHEA:19497]
  Cofactors: pyruvate
  Location: Cytoplasm
  Evidence for the pathway: by sequence model

Sub-pathway: (R)-pantothenate from (R)-pantoate and beta-alanine
Step 1 of 1: Pantothenate synthetase, gene panC (SaurJH1_2674), UniProt A6U4X8, EC 6.3.2.1
  (R)-pantoate + beta-alanine + ATP = (R)-pantothenate + AMP + diphosphate + H(+) [RHEA:10912]
  Location: Cytoplasm
  Evidence for the pathway: by sequence model
